Transcription factor: Per1 (period circadian clock 1)
Species: Mus musculus
Database: TRRUST v2
Content: regulatory links found by sentence-based text mining and checked by hand

Activated targets (2):
- Bmal1 (basic helix-loop-helix ARNT like 1): PMID 10848603
- Clock (clock circadian regulator): PMID 10848603

Repressed targets (1):
- Cry2 (cryptochrome circadian regulator 2): PMID 23824961

Targets, direction not stated (6):
- Bhlhe40 (basic helix-loop-helix family, member e40): PMID 23824961
- Crem (cAMP responsive element modulator): PMID 23443664
- Egr1 (early growth response 1): PMID 19616057
- Fxyd5 (FXYD domain-containing ion transport regulator 5): PMID 23824961
- Scnn1a (sodium channel, nonvoltage-gated 1 alpha): PMID 20868778, 23824961
- Slc12a3 (solute carrier family 12, member 3): PMID 24610784
